EC 3.5.1.13: aryl-acylamidase (BRENDA) (part 2 of 4)

Metals and ions:
- no requirement for metal ions; Streptomyces sp. [Ma 2014]
- Ca2+ (activates at 1 mM); Paracoccus sp. M1-1 [Shen 2012]
- KI (activates); Rattus norvegicus [Khanna 1991]
- Mg2+ (activates 1.1fold at 1 mM); Paracoccus sp. M1-1 [Shen 2012]
- Mg2+ (activates 1.3fold at 1 mM); Paracoccus sp. M1-1 [Shen 2012]
- Mn2+ (activates 1.1fold at 1 mM); Paracoccus sp. M1-1 [Shen 2012]
- Mn2+ (activates 1.3fold at 1 mM); Paracoccus sp. M1-1 [Shen 2012]
- NaI (activates); Rattus norvegicus [Khanna 1991]

Activators (+):
- no effect by EDTA, 8-hydroxyquinoline, and 2-mercaptoethanol; Streptomyces sp. [Ma 2014]
- 6-methoxy-harmalan (enhances activity of enzyme form AAA-1 and AAA-2); Rattus norvegicus [Hsu 1982b]
- 6-methoxy-harman (enhances activity of enzyme form AAA-1 and AAA-2); Rattus norvegicus [Hsu 1982b]
- chlorimipramine (stimulates enzyme form AAA-2); Rattus norvegicus [Hsu 1982b]
- cyproheptadine (stimulates enzyme form AAA-2); Rattus norvegicus [Hsu 1982b]
- Harmaline (enhances activity of enzyme form AAA-1 and AAA-2); Rattus norvegicus [Hsu 1982b]
- harmalol (enhances activity of enzyme form of AAA-2); Rattus norvegicus [Hsu 1982b]
- methiothepin (stimulates enzyme form AAA-2); Rattus norvegicus [Hsu 1982b]
- N-benzyl-N-dodecyl-N,N-dimethylammonium chloride (activator at high substrate concentrations); Homo sapiens [Masson 2008]
- PMSF (slight activation at 1 mM); Streptomyces sp. [Ma 2014]
- tyramine (0.5-5 mM, 179-307% activation); Homo sapiens [Jayanthi 1992]
- tyramine (activates serum enzyme but not the erythrocyte and liver enzyme); Homo sapiens [George 1981]
- tyramine (activator of hydrolysis for neutral substrates); Homo sapiens [Masson 2008]

Inhibitors (-):
- by molecular docking studies the most favourable binding site of aryl acylamidase substrates and serotonin is identified as the side door of acetylcholinesterase. Propidium, a peripheral anionic site binder blocks the main door without affecting the side door, which explains its ineffectiveness in inhibiting aryl acylamidase; Homo sapiens [Chinnadurai 2015]
- gallamine selectively inhibits the esterase activity to 63.6% (0.1 mM) and 45.4% (0.5 mM), whereas the aryl acylamidase activity remains significantly unaltered in the presence of gallamine (0.1 mM: 105.2%. 0.5 mM: 107%); Homo sapiens [Chinnadurai 2018]
- no effect by EDTA, 8-hydroxyquinoline, and 2-mercaptoethanol; Streptomyces sp. [Ma 2014]
- phosphatidylinositol-specific phospholipase C of Staphylococcus aureus or sodium deoxycholate-activated endogenous phospholipase C solubilizes serotonin-sensitive arylacylamidase , a loss of activity occurs which can be restored by externally added phosphatidylinositol; Ovis aries [Majumdar 1982]
- the aryl acylamidase activity is associated with acetylcholinesterase in chicken embryonic brain, and is much more sensitive to Alzheimer drugs, huperzine and donepezil, especially at younger developmental stages, than the esterase activity of the acetylcholinesterase, whereas inhibition of esterase activity is sensitive to tacrine and DFP; Gallus gallus [Rajesh 2009a]
- (+/-)-huperzine A; Electrophorus electricus, Equus caballus [Costagli 1998]
- 1,10-phenanthroline; Aspergillus oryzae [Nakadai 1978]
- 1,10-phenanthroline (20-30% inhibition at 1 mM); Paracoccus sp. M1-1 [Shen 2012]
- 1,2,3,4-tetrahydro-beta-carboline; Electrophorus electricus, Equus caballus [Costagli 1998]
- 1,2,3,4-tetrahydro-beta-carboline (competitive inhibition of AAA-1, slight inhibition of enzyme form AAA-2); Rattus norvegicus [Hsu 1982b]
- 1,5-bis(4-allyl-dimethylammonium-phenyl)pentan-3-one-dibromide (i.e. BW284c51, inhibition is more pronounced at older developmental stages); Gallus gallus [Rajesh 2009a]
- 1-aminohexane; Nocardia farcinica [Heumann 2009]
- 2-bromo-lysergic acid diethylamide; Rattus norvegicus [Paul 1976]
- 2-bromo-lysergic acid diethylamide (marked inhibition of enzyme form AAA1 at pH 7.5, moderate inhibition of enzyme form AAA-1 at pH 5.5); Rattus norvegicus [Hsu 1977]
- 2-Hydroxy-5-nitrobenzyl bromide; Homo sapiens [Boopathy 1985]
- 2-Hydroxy-5-nitrobenzyl bromide (inactivates aryl acylamidase activity and acetylcholinesterase activity in absence of acetylcholine or 1,5-bis[4-(allyl-dimethylammonium)phenyl]pentan-3-one. Presence of acetylcholine or 1,5-bis[4-(allyl-dimethylammonium)phenyl]pentan-3-one prevents loss of acetylcholinesterase activity but not of aryl acylamidase activity); Ovis aries [Majumdar 1984]
- 2-mercaptoethanol; Aspergillus oryzae [Nakadai 1978]
- 2-mercaptoethanol (52% inhibition at 1 mM); Paracoccus sp. M1-1 [Shen 2012]
- 2-methyl-serotonin; Electrophorus electricus, Equus caballus [Costagli 1998]
- 3,4-dichloroaniline; Lysinibacillus sphaericus [Engelhardt 1973]
- 4-chloromercuribenzoate; Paracoccus sp. M1-1 [Shen 2012]
- 4-chloromercurybenzoate; Paracoccus sp. M1-1 [Shen 2012]
- 5-methoxytryptamine (slight); Rattus norvegicus [Paul 1976]
- 6-hydroxy-tetrahydroharman (slight inhibition of enzyme form AAA-1 and AAA-2); Rattus norvegicus [Hsu 1982b]
- 8-hydroxyquinoline; Aspergillus oryzae [Nakadai 1978]
- Acetic anhydride (inactivates aryl acylamidase activity and acetylcholinesterase activity in absence of acetylcholine or 1,5-bis[4-(allyl-dimethylammonium)phenyl]pentan-3-one. Presence of acetylcholine or 1,5-bis[4-(allyl-dimethylammonium)phenyl]pentan-3-one prevents loss of acetylcholinesterase activity but not of aryl acylamidase activity); Ovis aries [Majumdar 1984]
- Acetic anhydride (stimulation at low concentrations, inactivation at high concentration); Homo sapiens [Boopathy 1985]
- acetyl-beta-methylcholine bromide; Platyrrhini [Oommen 1979]
- Acetylcholine; Electrophorus electricus, Homo sapiens, Ovis aries [George 1980]
- Acetylcholine (serotonin-sensitive aryl acylamidase is inhibited, serotonin-insensitive aryl acylamidase is not inhibited); Platyrrhini [Oommen 1979]
- acetylcholine iodide; Platyrrhini [Oommen 1979]
- Acetylsalicylic acid; Rattus norvegicus [Khanna 1991]
- acetylthiocholine iodide; Platyrrhini [Oommen 1979]
- Ag+ (0.1 mM, 6% inhibition); Lysinibacillus sphaericus [Engelhardt 1973]
- Ag+ (0.5 mM AgCl, complete inhibition); Glycine max [Hoagland 1974]
- Ag+ (1.0 mM AgNO3, complete inactivation); Pseudomonas fluorescens [Hammond 1983]
- Ag+ (1.0 mM AgNO3, marked inhibition); Rattus norvegicus [Khanna 1991]
- Ag+ (complete inhibition at 1 mM); Streptomyces sp. [Ma 2014]
- AgNO3; Nocardia farcinica [Heumann 2009]
- alpha-methyl-serotonin; Electrophorus electricus, Equus caballus [Costagli 1998]
- benzoylcholine chloride; Platyrrhini [Oommen 1979]
- Bufotenine (slight); Rattus norvegicus [Paul 1976]
- Butyrylcholine iodide; Platyrrhini [Oommen 1979]
- BW284c51; Bos taurus [Montenegro 2009]
- BW284c51 (dual site binder, interacts with PAS and the active site of acetylcholinesterase, thus inhibiting both the activities (esterase and aryl acylamidase)); Homo sapiens [Chinnadurai 2015]
- BW284c51 (the specific AChE inhibitor inhibits the aryl amidase activity of acetylcholinesterase to a higher extent than the acetylcholinesterase activity); Gallus gallus [Boopathy 2004]
- Ca2+ (inhibits 21.1% at 1 mM and 21.5% at 10 mM); bacterium CSBL00001 [Ko 2010]
- Carbaryl (i.e. 1-naphthyl-N-methylcarbamate, complete inhibition at 0.5 mM); Pseudomonas sp. [Hoagland 1995]
- catechol (0.5 mM, 73% inhibition); Taraxacum officinale [Hoagland 1975]
- catechol (0.5 mM, 8.5% inhibition); Glycine max [Hoagland 1974]
- Cd2+ (complete inhibition at 1 mM); Streptomyces sp. [Ma 2014]
- CdCl2 (1.0 mM, complete inactivation); Pseudomonas fluorescens [Hammond 1983]
- chlorimipramine (enzyme form AAA-1); Rattus norvegicus [Hsu 1982b]
- choline chloride; Platyrrhini [Oommen 1979]
- Co2+ (1 mM: 8.5% activity; strong inhibition); Paracoccus sp. M1-1 [Shen 2012]
- Co2+ (inhibits 14.1% at 1 mM and 17.4% at 10 mM); bacterium CSBL00001 [Ko 2010]
- CoCl2 (1.0 mM, 16% inhibition); Taraxacum officinale [Hoagland 1975]
- Cr2+; Paracoccus sp. M1-1 [Shen 2012]
- Cu2+ (0.1 mM, 9.5% inhibition); Lysinibacillus sphaericus [Engelhardt 1973]
- Cu2+ (0.5 mM CuCl2, 86% inhibition); Taraxacum officinale [Hoagland 1975]
- Cu2+ (0.5 mM CuSO4, 65.5% loss of activity); Glycine max [Hoagland 1974]
- Cu2+ (0.5 mM CuSO4, marked inhibition); Rattus norvegicus [Khanna 1991]
- Cu2+ (1 mM: 8.9% activity; strong inhibition); Paracoccus sp. M1-1 [Shen 2012]
- Cu2+ (complete inhibition at 1 mM); Streptomyces sp. [Ma 2014]
- Cu2+ (inhibits 13.4% at 1 mM and 45.7% at 10 mM); bacterium CSBL00001 [Ko 2010]
- CuSO4; Nocardia farcinica [Heumann 2009]
- cyproheptadine (enzyme form AAA-1); Rattus norvegicus [Hsu 1982b]
- d-lysergic acid diethylamide; Rattus norvegicus [Paul 1976]
- d-lysergic acid diethylamide (marked inhibition of enzyme form AAA1 at pH 7.5, moderate inhibition of enzyme form AAA-1 at pH 5.5); Rattus norvegicus [Hsu 1977]
- decamethonium; Electrophorus electricus [Costagli 1998]
- DFP; Electrophorus electricus, Equus caballus [Costagli 1998]
- diethyl dicarbonate; Homo sapiens [Boopathy 1985]
- diethyl dicarbonate (inactivates aryl acylamidase activity and acetylcholinesterase activity in absence of acetylcholine or 1,5-bis[4-(allyl-dimethylammonium)phenyl]pentan-3-one. Presence of acetylcholine or 1,5-bis[4-(allyl-dimethylammonium)phenyl]pentan-3-one prevents loss of acetylcholinesterase activity and of aryl acylamidase activity); Ovis aries [Majumdar 1984]
- diisopropylfluorophosphate (complete inhibition of aryl acylacylamidase activity of fatty acid free human albumin at 2 mM, covalent binding to the catalytic site Tyr411); Homo sapiens [Manoharan 2006]
- diisopropylphosphofluoridate; Delftia acidovorans [Heymann 1978]
- diisopropylphosphofluoridate (complete inhibition at 1 mM , scarcely inhibited at 0.1 mM); Aspergillus oryzae [Nakadai 1978]
- donepezil (an Alzheimer drug); Gallus gallus [Rajesh 2009a]
- edrophonium (activity is reduced to 64.1% and 30.7% at 0.1 and 0.5 mM. Edrophonium inhibits esterase activity and aryl acylamidase activity of acetylcholinesterase); Homo sapiens [Chinnadurai 2018]
- EDTA; Aspergillus oryzae [Nakadai 1978]
- EDTA (20-30% inhibition at 1 mM); Paracoccus sp. M1-1 [Shen 2012]
- eserine; Electrophorus electricus, Homo sapiens, Ovis aries, Rattus norvegicus [George 1980, Fujimoto 1976, Khanna 1991]
- eserine (0.001 mM, nearly complete inhibition of serum and erythrocyte enzyme, liver enzyme is unaffected); Homo sapiens [George 1981]
- eserine (0.01 mM, complete, non-competitive); Platyrrhini [Oommen 1979]
- eserine (97% inhibition of aryl amidase activity at 0.01 mM); Danio rerio [Allebrandt 2005]
- ethopropazine; Equus caballus [Costagli 1998]
- fasciculin-2; Bos taurus [Montenegro 2009]
- fatty acid (fatty acids block aryl acylamidase activity competing with amides for binding in the catalytic domain); Homo sapiens [Masson 2007]
- Fe2+; Paracoccus sp. M1-1 [Shen 2012]
- FeCl3 (1.0 mM, 6% inhibition); Taraxacum officinale [Hoagland 1975]
- formaldehyde; Aspergillus oryzae [Nakadai 1978]
- harmalol (enzyme form of AAA-1); Rattus norvegicus [Hsu 1982b]
- harminic acid (slight inhibition of enzyme form AAA-1 and AAA-2); Rattus norvegicus [Hsu 1982b]
- heptyl-physostigmine; Electrophorus electricus, Equus caballus [Costagli 1998]
- Hg2+ (1 mM: 0% activity; complete inhibition); Paracoccus sp. M1-1 [Shen 2012]
- Hg2+ (complete inhibition at 1 mM); Streptomyces sp. [Ma 2014]
- HgCl2; Glycine max, Nocardia farcinica [Hoagland 1974, Heumann 2009]
- HgCl2 (0.1 mM, 98% inhibition); Lysinibacillus sphaericus [Engelhardt 1973]
- HgCl2 (0.5 mM, 89% inhibition); Taraxacum officinale [Hoagland 1975]
- HgCl2 (1.0 mM, complete inactivation); Pseudomonas fluorescens [Hammond 1983]
- huperzine (an Alzheimer drug); Gallus gallus [Rajesh 2009a]
- Indoleamine; Naja oxiana [Rajesh 2009b]
- iodoacetamide; Lysinibacillus sphaericus, Paracoccus sp. M1-1 [Engelhardt 1973, Shen 2012]
- iso-ompa (i.e. tetra-isopropyl-pyrophosphoramide, specific inhibitor for BChE, inhibits also the aryl amidase activity); Gallus gallus [Boopathy 2004]
- iso-ompa (inhibitor of butyrylcholinesterase (BChE), also inhibits aryl acylamidase activity); Homo sapiens [Boopathy 2007]
- malathion (0.06 mM, 75% loss of activity); Rattus norvegicus [Khanna 1991]
- methiothepin (enzyme form AAA-1); Rattus norvegicus [Hsu 1982b]
- methysergide; Rattus norvegicus [Paul 1976]
- Mn2+; Aspergillus oryzae [Nakadai 1978]
- N,N-Dimethyltryptamine (slight); Rattus norvegicus [Paul 1976]
- N-Acetylimidazole (stimulation at low concentrations, inactivation at high concentration); Homo sapiens [Boopathy 1985]
- N-benzyl-N-dodecyl-N,N-dimethylammonium chloride (inhibitor at low substrate concentrations); Homo sapiens [Masson 2008]
- N-bromosuccinimide; Homo sapiens, Aspergillus oryzae [Boopathy 1985, Nakadai 1978]
- N-methylserotonin; Electrophorus electricus, Equus caballus [Costagli 1998]
- NEM; Glycine max [Hoagland 1974]
- NEM (1.0 mM, 23% inhibition); Taraxacum officinale [Hoagland 1975]
- neostigmine; Electrophorus electricus, Homo sapiens, Ovis aries, Equus caballus [George 1980, Costagli 1998]
- neostigmine (0.01 mM, complete, non-competitive); Platyrrhini [Oommen 1979]
- neostigmine (0.01 mM, nearly complete inhibition of serum and erythrocyte enzyme, liver enzyme is unaffected); Homo sapiens [George 1981]
- neostigmine (inhibition of enzyme form AAA-2, no effect of enzyme form AAA-1); Rattus norvegicus [Hsu 1982a, Hsu 1982b]
- neostigmine bromide (i.e. 1,5-bis(4-allyldimethylammoniumphenyl)pentan-3-one dibromide or BW284C5); Electrophorus electricus, Equus caballus [Costagli 1998]
- Ni2+; Aspergillus oryzae, Paracoccus sp. M1-1 [Nakadai 1978, Shen 2012]
- Ni2+ (0.2 mM NiCl2, 50.2% inhibition); Glycine max [Hoagland 1974]
- Ni2+ (inhibits 26.0% at 1 mM and 43.2% at 10 mM); bacterium CSBL00001 [Ko 2010]
- o-Iodosobenzoate (0.25 mM, 27% inhibition); Taraxacum officinale [Hoagland 1975]
- p-benzoquinone; Glycine max [Hoagland 1974]
- p-benzoquinone (0.25 mM, 50% inhibition); Taraxacum officinale [Hoagland 1975]
- PCMB; Glycine max, Lysinibacillus sphaericus, Rattus norvegicus [Hoagland 1974, Engelhardt 1973, Khanna 1991]
- PCMB (0.25 mM, 61% inhibition); Taraxacum officinale [Hoagland 1975]
- physostigmine; Electrophorus electricus, Equus caballus [Costagli 1998]
- PMSF (10 mM: 9.8% activity; strong inhibition); Paracoccus sp. M1-1 [Shen 2012]
- propionylcholine chloride; Platyrrhini [Oommen 1979]
- puromycin (competitive inhibition of hydrolysis L-Ala-4-nitroanilide); Lysinibacillus sphaericus [Engelhardt 1973]
- pyridoxal 5'-phosphate (inactivates aryl acylamidase activity and acetylcholinesterase activity in absence of acetylcholine or 1,5-bis[4-(allyl-dimethylammonium)phenyl]pentan-3-one. Presence of acetylcholine or 1,5-bis[4-(allyl-dimethylammonium)phenyl]pentan-3-one prevents loss of acetylcholinesterase activity but not of aryl acylamidase activity); Ovis aries [Majumdar 1984]
- SDS; Paracoccus sp. M1-1 [Shen 2012]
- serotonin; Electrophorus electricus, Homo sapiens, Ovis aries, Rattus norvegicus, Equus caballus, Gallus gallus [George 1980, Paul 1976, Weitnauer 1998, Costagli 1998, Masson 2008]
- serotonin (0.5-5 mM, 38-97% inhibition); Homo sapiens [Jayanthi 1992]
- serotonin (80% inhibition of aryl amidase activity at 2 mM); Danio rerio [Allebrandt 2005]
- serotonin (enzyme from brain is inhibited, liver enzyme is not inhibited; non-competitive); Rattus norvegicus [Fujimoto 1974]
- serotonin (inhibitor of butyrylcholinesterase (BChE), also inhibits aryl acylamidase activity); Homo sapiens [Boopathy 2007]
- serotonin (non-competitive); Electrophorus electricus [Fujimoto 1976]
- serotonin (serotonin inhibits aryl acylamidase while remaining ineffective against the esterase activity. It interacts with D74, N87, L76 and T83 residues of the side door); Homo sapiens [Chinnadurai 2015]
- serotonin (serotonin-sensitive aryl acylamidase, serotonin-insensitive aryl acylamidase is not inhibited); Platyrrhini [Oommen 1979]
- serotonin (strong inhibition); Naja oxiana [Rajesh 2009b]
- serotonin creatinine sulfate; Platyrrhini [Oommen 1979]
- serotonin creatinine sulfate (moderate inhibition of enzyme form AAA-1 at pH 7.5, no inhibition of enzyme form AAA-2 at pH 5.5); Rattus norvegicus [Hsu 1977]
- Sodium arsenate; Lysinibacillus sphaericus [Engelhardt 1973]
- Sodium thioglycolate; Aspergillus oryzae [Nakadai 1978]
- Succinylcholine chloride; Platyrrhini [Oommen 1979]
- tacrine; Electrophorus electricus, Equus caballus [Costagli 1998]
- tetrahydroharman; Rattus norvegicus [Hsu 1982b]
- tetraisopropyldiphosphoramide; Electrophorus electricus, Equus caballus [Costagli 1998]
- tetraisopropyldiphosphoramide (weak); Electrophorus electricus, Homo sapiens, Ovis aries, Platyrrhini [George 1980, Oommen 1979]
- Tetranitromethane (stimulation at low concentrations, inactivation at high concentration); Homo sapiens [Boopathy 1985]
- Trinitrobenzenesulfonic acid; Homo sapiens [Boopathy 1985]
- Trinitrobenzenesulfonic acid (inactivates aryl acylamidase activity and acetylcholinesterase activity in absence of acetylcholine or 1,5-bis[4-(allyl-dimethylammonium)phenyl]pentan-3-one. Presence of acetylcholine or 1,5-bis[4-(allyl-dimethylammonium)phenyl]pentan-3-one prevents loss of acetylcholinesterase activity but not of aryl acylamidase activity); Ovis aries [Majumdar 1984]
- Triton X-100; Paracoccus sp. M1-1 [Shen 2012]
- tryptamine; Rattus norvegicus [Fujimoto 1974]
- tryptamine (slight inhibition of enzyme form AAA-1 at pH 7.5, no inhibition of enzyme form AAA-2 at pH 5.5); Rattus norvegicus [Hsu 1977]
- tryptamine hydrochloride; Platyrrhini [Oommen 1979]
- Tween-80; Paracoccus sp. M1-1 [Shen 2012]
- tyramine (inhibitor of hydrolysis for charged substrates); Homo sapiens [Masson 2008]
- Urea (6 M, irreversible inactivation); Lysinibacillus sphaericus [Engelhardt 1973]
- Zn2+; Aspergillus oryzae, Paracoccus sp. M1-1 [Nakadai 1978, Shen 2012]
- Zn2+ (0.1 mM, 51% inhibition); Lysinibacillus sphaericus [Engelhardt 1973]
- Zn2+ (inhibits 40.0% at 1 mM and 75.8% at 10 mM); bacterium CSBL00001 [Ko 2010]

Ki:
- 0.00005 mM for N-benzyl-N-dodecyl-N,N-dimethylammonium chloride (wild type, substrate: m-(acetamido)N,N,N-trimethylanilinium, inhibition depends on substrate concentration); Homo sapiens [Masson 2008]
- 0.013 mM for N-benzyl-N-dodecyl-N,N-dimethylammonium chloride (mutant D70G, substrate: m-(acetamido)N,N,N-trimethylanilinium); Homo sapiens [Masson 2008]
- 0.09 mM for serotonin (wild type, substrate: m-(acetamido)N,N,N-trimethylanilinium); Homo sapiens [Masson 2008]
- 0.2 mM for AgNO3; Nocardia farcinica [Heumann 2009]
- 0.2 mM for HgCl2; Nocardia farcinica [Heumann 2009]
- 0.25 mM for p-benzoquinone; Taraxacum officinale [Hoagland 1975]
- 0.27 mM for serotonin (mutant D70G, substrate: m-(acetamido)N,N,N-trimethylanilinium); Homo sapiens [Masson 2008]
- 0.3 mM for N-benzyl-N-dodecyl-N,N-dimethylammonium chloride (value above 0.3 mM, mutant D70G, substrate: o-nitroacetanilide, inhibition depends on substrate concentration); Homo sapiens [Masson 2008]
- 0.37 mM for N-benzyl-N-dodecyl-N,N-dimethylammonium chloride (wild type, substrate: o-nitroacetanilide); Homo sapiens [Masson 2008]
- 2.4 mM for tyramine (wild type, substrate: m-(acetamido)N,N,N-trimethylanilinium); Homo sapiens [Masson 2008]
- 2.7 mM for 1-aminohexane; Nocardia farcinica [Heumann 2009]
- 3.2 mM for CuSO4; Nocardia farcinica [Heumann 2009]
- 6.15 mM for tyramine (mutant D70G, substrate: m-(acetamido)N,N,N-trimethylanilinium); Homo sapiens [Masson 2008]
- 7.7 mM for serotonin (wild type, substrate: o-nitroacetanilide); Homo sapiens [Masson 2008]
- 7.9 mM for serotonin (mutant D70G, substrate: o-nitroacetanilide); Homo sapiens [Masson 2008]

IC50:
- 0.00001 mM for huperzine (pH 7.0, 40-50°C); Gallus gallus [Rajesh 2009a]
- 0.0001 mM for 1,5-bis(4-allyl-dimethylammonium-phenyl)pentan-3-one-dibromide (pH 7.0, 40-50°C); Gallus gallus [Rajesh 2009a]
- 0.0001 mM for donepezil (pH 7.0, 40-50°C); Gallus gallus [Rajesh 2009a]

KM:
- 0.002 mM for 3-(3,4-dichlorophenyl)-1-methoxy-1-methylurea; Lysinibacillus sphaericus [Engelhardt 1973]
- 0.0061 mM for hydroxyacetanilide; Pseudomonas fluorescens [Hammond 1983]
- 0.012 mM for p-nitroacetanilide (25°C, pH 8); Pseudomonas fluorescens [Stein 2002]
- 0.018 mM for 4-nitrophenyl acetate (25°C, pH 8); Pseudomonas fluorescens [Stein 2002]
- 0.02 mM for 3',4'-dichloropropionanilide (strain RA2); Pseudomonas sp. [Hoagland 1995]
- 0.02 mM for p-nitroacetanilide (25°C, pH 10); Pseudomonas fluorescens [Stein 2002]
- 0.03 mM for 2,5-dimethylfuran-3-carboxanilide; Lysinibacillus sphaericus [Engelhardt 1973]
- 0.0578 mM for Nalpha-benzoyl-DL-Arg 2-naphthylamide; Glycine max [Hoagland 1974]
- 0.069 mM for p-nitroacetanilide; Pseudomonas fluorescens [Hammond 1983]
- 0.07 mM for p-nitroacetanilide; Nocardia farcinica [Heumann 2009]
- 0.09 mM for L-Ala 4-nitroanilide; Lysinibacillus sphaericus [Engelhardt 1973]
- 0.1 mM for 4-nitroacetanilide (pH 9.0, 37°C); bacterium CSBL00001 [Ko 2010]
- 0.11 mM for acetaminophen; Rhodococcus erythropolis [Vaughan 1990]
- 0.12 mM for 4-nitroacetanilide (pH 7.0, 25°C); Nocardia farcinica [Acero 2012]
- 0.14 mM for N-(2-nitrophenyl)octanamide (pH 8.0, 23°C, butyrylcholinesterase); Homo sapiens [Darvesh 2006]
- 0.15 mM for acetanilide (strain RB4); Pseudomonas sp. [Hoagland 1995]
- 0.158 mM for 3',4'-dichloropropionanilide (pH 7.0, 35°C, recombinant enzyme); Paracoccus sp. M1-1 [Shen 2012]
- 0.158 mM for N-(3,4-dichlorophenyl) propanamide (pH 7.0, 35°C, recombinant enzyme); Paracoccus sp. M1-1 [Shen 2012]
- 0.158 mM for N-(3,4-dichlorophenyl)propanamide (pH 7.0, 35°C); Paracoccus sp. M1-1 [Shen 2012]
- 0.2 mM for L-Leu 4-nitroanilide; Lysinibacillus sphaericus [Engelhardt 1973]
- 0.32 mM for N-(4-hydroxyphenyl)acetamide (pH 9.0, 37°C); bacterium CSBL00001 [Ko 2010]
- 0.35 mM for 3',4'-dichloropropionanilide; Oryza sativa [Jun 1990]
- 0.36 mM for N-(2-nitrophenyl)butanamide (pH 8.0, 23°C, butyrylcholinesterase); Homo sapiens [Darvesh 2006]
- 0.37 mM for 2-nitroacetanilide (strain RA2); Pseudomonas sp. [Hoagland 1995]
- 0.38 mM for N-(2-nitrophenyl)heptanamide (pH 8.0, 23°C, butyrylcholinesterase); Homo sapiens [Darvesh 2006]
- 0.4 mM for 3',4'-dichloropropionanilide; Oryza rufipogon [Jun 1990]
- 0.41 mM for 3',4'-dichloropropionanilide; Oryza longistaminata [Jun 1990]
- 0.49 mM for 3',4'-dichloropropionanilide; Oryza punctata [Jun 1990]
- 0.49 mM for N-(2-nitrophenyl)hexanamide (pH 8.0, 23°C, butyrylcholinesterase); Homo sapiens [Darvesh 2006]
- 0.5 mM for 3',4'-dichloropropionanilide; Oryza officinalis, Oryza latifolia [Jun 1990]
- 0.51 mM for 3',4'-dichloropropionanilide; Oryza alta [Jun 1990]
- 0.56 mM for 3',4'-dichloropropionanilide; Oryza grandiglumis [Jun 1990]
- 0.56 mM for N-(2-nitrophenyl)pentanamide (pH 8.0, 23°C, butyrylcholinesterase); Homo sapiens [Darvesh 2006]
- 0.57 mM for 3',4'-dichloropropionanilide; Oryza collina [Jun 1990]
- 0.58 mM for acetanilide (strain RA2); Pseudomonas sp. [Hoagland 1995]
- 0.6 mM for N-(2-nitrophenyl)acetamide (pH 8.0, 23°C, butyrylcholinesterase); Homo sapiens [Darvesh 2006]
- 0.63 mM for 3',4'-dichloropropionanilide; Oryza ridleyi [Jun 1990]
- 0.67 mM for o-nitrotrifluoroacetanilide (assays performed at high albumin concentrations, spectrophotometric assay); Homo sapiens [Masson 2007]
- 0.71 mM for 3',4'-dichloropropionanilide; Oryza longiglumis [Jun 1990]
- 0.78 mM for 3',4'-dichloropropionanilide (strain RB4); Pseudomonas sp. [Hoagland 1995]
- 0.81 mM for N-(2-nitrophenyl)-trifluoroacetamide; Bos taurus [Montenegro 2009]
- 0.83 mM for 4-chloroacetanilide (pH 9.0, 37°C); bacterium CSBL00001 [Ko 2010]
- 1.42 mM for 4-acetylaminobenzaldehyde thiosemicarbazone; Rattus norvegicus [Khanna 1991]
- 1.53 mM for 2-nitroacetanilide (strain RA2); Pseudomonas sp. [Hoagland 1995]
- 1.78 mM for N-(2-nitrophenyl)propanamide (pH 8.0, 23°C, butyrylcholinesterase); Homo sapiens [Darvesh 2006]
- 141 mM for N-(2-nitrophenyl)trifluoroacetamide (pH 8.0, 23°C, butyrylcholinesterase); Homo sapiens [Darvesh 2006]
- 15.22 mM for o-nitroacetanilide; Bos taurus [Montenegro 2009]
- 19 mM for acetanilide (pH 9.0, 37°C); bacterium CSBL00001 [Ko 2010]
- 25 mM for 3',4'-dichloropropionanilide; Oryza coarctata [Jun 1990]
- 5.5 mM for hexanoamide; Nocardia farcinica [Heumann 2009]

References:
[Boopathy 1985] Boopathy, R.; Balasubramanian, A.S. Chemical modification of the bifunctional human serum pseudocholinesterase. Effect on the pseudocholinesterase and aryl acylamidase activities (1985), Eur. J. Biochem., 151, 351-360.
[Majumdar 1984] Majumdar, R.; Balasubramanian, A.S. Chemical modification of acetylcholinesterase from eel and basal ganglia: effect on the acetylcholinesterase and aryl acylamidase activities (1984), Biochemistry, 23, 4088-4093.
[Hammond 1983] Hammond, P.M.; Price, C.P.; Scawen, M.C. Purification and properties of aryl acylamidase from Pseudomonas fluorescens ATCC 39004 (1983), Eur. J. Biochem., 132, 651-655.
[Hsu 1982a] Hsu, L.L. Brain aryl acylamidase (1982), Int. J. Biochem., 14, 1037-1042.
[Hsu 1982b] Hsu, L.L.; Halaris, A.E.; Freedman, D.X. Rat brain aryl acylamidase: further characterization of multiple forms (1982), Int. J. Biochem., 14, 581-584.
[Majumdar 1982] Majumdar, R.; Balasubramanian, A.S. Essential and non-essential phosphatidylinositol residues in acetylcholinesterase and arylacylamidase of sheep basal ganglia (1982), FEBS Lett., 146, 335-338.
[George 1981] George, S.T.; Balasubramanian, A.S. The aryl acylamidases and their relationship to cholinesterases in human serum, erythrocyte and liver (1981), Eur. J. Biochem., 121, 177-186.
[George 1980] George, S.T.; Balasubramanian, A.S. The identity of the serotonin-sensitive aryl acylamidase with acetylcholinesterase from human erythrocytes, sheep basal ganglia and electric eel (1980), Eur. J. Biochem., 111, 511-524.
[Oommen 1979] Oommen, A.; Balasubramanian, A.S. The association of the serotonin-sensitive aryl acylamidase with acetylcholinesterase in the monkey brain (1979), Eur. J. Biochem., 94, 135-143.
[Nakadai 1978] Nakadai, T.; Nasuno, S. Properties of arylamidase from Aspergillus oryzae (1978), Agric. Biol. Chem., 42, 1291-1292.
[Heymann 1978] Heymann, E.; Rix, H. The active site of an inducible arylacylamidase from Pseudomonas acidovorans (1978), Int. J. Pept. Protein Res., 11, 59-64.
[Hsu 1977] Hsu, L.L.; Paul, S.M.; Halaris, A.E.; Freedman, D.X. Rat brain aryl acylamidase: multiple forms and inhibition effects of LSD, serotonin and related compounds (1977), Life Sci., 20, 857-866.
[Fujimoto 1976] Fujimoto, D. Serotonin-sensitive aryl acylamidase activity of acetylcholinesterase (1976), FEBS Lett., 71, 121-123.
[Paul 1976] Paul, S.M.; Halaris, A.E. Rat brain de-acetylating activity: stereospecific inhibition by LSD and serotonin-related compounds (1976), Biochem. Biophys. Res. Commun., 70, 207-211.
[Hoagland 1975] Hoagland, R.E. Hydrolysis of 3',4'-dichloropropionanilide by an aryl acylamidase from Taraxacum officinale (1975), Phytochemistry, 14, 383-386.
[Hoagland 1974] Hoagland, R.E.; Graf, G. The purification and properties of an amidohydrolase from soybean (1974), Can. J. Biochem., 52, 903-910.
[Fujimoto 1974] Fujimoto, D. Serotonin-sensitive aryl acylamidase in rat brain (1974), Biochem. Biophys. Res. Commun., 61, 72-74.
[Engelhardt 1973] Engelhardt, G.; Wallnoefer, P.R. Purification and properties of an aryl acylamidase of Bacillus sphaericus, catalyzing the hydrolysis of various phenylamide herbicides and fungicides (1973), Appl. Microbiol., 26, 709-718.
[Khanna 1991] Khanna, P.; Kaur, S.; Sanwal, G.G.; Ali, B. Characteristics of a cytosolic arylacylamidase metabolizing thiacetazone (1991), J. Pharmacol. Exp. Ther., 262, 1225-1231.
[Jun 1990] Jun, C.J.; Matsunaka, S. The propanil hydrolyzing enzyme aryl acylamidase in the wild rices of genus Oryza (1990), Pestic. Biochem. Physiol., 38, 26-33.
[Hoagland 1995] Hoagland, R.E.; Zablotowicz, R.M. Rhizobacteria with exceptionally high aryl acylamidase activity (1995), Pestic. Biochem. Physiol., 52, 190-200.
[Weitnauer 1998] Weitnauer, E.; Robitzki, A.; Layer, P.G. Aryl acylamidase activity exhibited by butyrylcholinesterase is higher in chick than in horse, but much lower than in fetal calf serum (1998), Neurosci. Lett., 254, 153-156.
[Costagli 1998] Costagli, C.; Galli, A. Inhibition of cholinesterase-associated aryl acylamidase activity by anticholinesterase agents: focus on drugs potentially effective in Alzheimer's disease (1998), Biochem. Pharmacol., 55, 1733-1737.
[Vaughan 1990] Vaughan, P.A.; Hall, G.F.; Best, D.J. Aryl acylamidase from Rhodococcus erythropolis NCIB 12273 (1990), Appl. Microbiol. Biotechnol., 34, 42-46.
[Jayanthi 1992] Jayanthi, L.D.; Balasubramanian, N.; Balasubramanian, A.S. Cholinesterases exhibiting aryl acylamidase activity in human amniotic fluid (1992), Clin. Chim. Acta, 205, 157-166.
[Stein 2002] Stein, R.L. Enzymatic hydrolysis of p-nitroacetanilide: mechanistic studies of the aryl acylamidase from Pseudomonas fluorescens (2002), Biochemistry, 41, 991-1000.
[Manoharan 2006] Manoharan, I.; Boopathy, R. Diisopropylfluorophosphate-sensitive aryl acylamidase activity of fatty acid free human serum albumin (2006), Arch. Biochem. Biophys., 452, 186-188.
[Darvesh 2006] Darvesh, S.; McDonald, R.S.; Darvesh, K.V.; Mataija, D.; Mothana, S.; Cook, H.; Carneiro, K.M.; Richard, N.; Walsh, R.; Martin, E. On the active site for hydrolysis of aryl amides and choline esters by human cholinesterases (2006), Bioorg. Med. Chem., 14, 4586-4599.
[Allebrandt 2005] Allebrandt, K.V.; Rajesh, V.; Layer, P.G. Expression of acetylcholinesterase (AChE) and aryl acylamidase (AAA) during early zebrafish embryogenesis (2005), Chem. Biol. Interact., 157-158, 353-355.
[Boopathy 2004] Boopathy, R.; Layer, P.G. Aryl acylamidase activity on acetylcholinesterase is high during early chicken brain development (2004), Protein J., 23, 325-333.
[Boopathy 2007] Boopathy, R.; Rajesh, R.V.; Darvesh, S.; Layer, P.G. Human serum cholinesterase from liver pathological samples exhibit highly elevated aryl acylamidase activity (2007), Clin. Chim. Acta, 380, 151-156.
[Masson 2007] Masson, P.; Froment, M.T.; Darvesh, S.; Schopfer, L.M.; Lockridge, O. Aryl acylamidase activity of human serum albumin with o-nitrotrifluoroacetanilide as the substrate (2007), J. Enzyme Inhib. Med. Chem., 22, 463-469.
[Heumann 2009] Heumann, S.; Eberl, A.; Fischer-Colbrie, G.; Pobeheim, H.; Kaufmann, F.; Ribitsch, D.; Cavaco-Paulo, A.; Guebitz, G.M. A novel aryl acylamidase from Nocardia farcinica hydrolyses polyamide (2009), Biotechnol. Bioeng., 102, 1003-1011.
[Masson 2008] Masson, P.; Froment, M.T.; Gillon, E.; Nachon, F.; Lockridge, O.; Schopfer, L.M. Kinetic analysis of effector modulation of butyrylcholinesterase-catalysed hydrolysis of acetanilides and homologous esters (2008), FEBS J., 275, 2617-2631.
[Montenegro 2009] Montenegro, M.F.; Moral-Naranjo, M.T.; Munoz-Delgado, E.; Campoy, F.J.; Vidal, C.J. Hydrolysis of acetylthiocoline, o-nitroacetanilide and o-nitrotrifluoroacetanilide by fetal bovine serum acetylcholinesterase (2009), FEBS J., 276, 2074-2083.
[Rajesh 2009a] Rajesh, R.V.; Chitra, L.; Layer, P.G.; Boopathy, R. The aryl acylamidase activity is much more sensitive to Alzheimer drugs than the esterase activity of acetylcholinesterase in chicken embryonic brain (2009), Biochimie, 91, 1087-1094.
[Rajesh 2009b] Rajesh, R.V.; Layer, P.G.; Boopathy, R. High aryl acylamidase activity associated with cobra venom acetylcholinesterase: biological significance (2009), Biochimie, 91, 1450-1456.
[Ko 2010] Ko, H.J.; Lee, E.W.; Bang, W.G.; Lee, C.K.; Kim, K.H.; Choi, I.G. Molecular characterization of a novel bacterial aryl acylamidase belonging to the amidase signature enzyme family (2010), Mol. Cells, 29, 485-492.
[Shen 2012] Shen, W.; Chen, H.; Jia, K.; Ni, J.; Yan, X.; Li, S. Cloning and characterization of a novel amidase from Paracoccus sp. M-1, showing aryl acylamidase and acyl transferase activities (2012), Appl. Microbiol. Biotechnol., 94, 1007-1018.
[Acero 2012] Acero, E.; Ribitsch, D.; Rodriguez, R.; Dellacher, A.; Zitzenbacher, S.; Marold, A.; Greimel, K.; Schroeder, M.; Kandelbauer, A.; Heumann, S.; Nyanhongo, G.; Schwab, H.; Guebitz, G. Two-step enzymatic functionalisation of polyamide with phenolics (2012), J. Mol. Catal. B, 79, 54-60.
[Ma 2014] Ma, Y.; Xu, W.; Zhang, J.; Zhang, S.; Hong, K.; Deng, Z.; Sun, Y. Nitrilase superfamily aryl acylamidase from the halotolerant mangrove Streptomyces sp. 211726 (2014), Appl. Microbiol. Biotechnol., 98, 8583-8590.
[Chinnadurai 2015] Chinnadurai, R.K.; Saravanaraman, P.; Boopathy, R. Understanding the molecular mechanism of aryl acylamidase activity of acetylcholinesterase - An in silico study (2015), Arch. Biochem. Biophys., 580, 1-13 .
[Chinnadurai 2018] Chinnadurai, R.K.; Saravanaraman, P.; Boopathy, R. The significance of aryl acylamidase activity of acetylcholinesterase in osteoblast differentiation and mineralization (2018), Mol. Cell. Biochem., 440, 199-208 .